Organism: Staphylococcus epidermidis ATCC 12228
Source: RegPrecise 3
Regulator type: RNA regulatory element
Size: 4 genes in 2 operons
Method: comparative genomics reconstruction; positions are relative to the first gene's start codon

Regulated operons:
- queC-queD-queE. Element: AATAACAGAGGTTCC... at -179 (score 41.8). Genes: queC (SE0487): Queuosine Biosynthesis QueC ATPase; queD (SE0486): Queuosine biosynthesis QueD, PTPS-I; queE (SE0485): 7-cyano-7-deazaguanosine (preQ0) biosynthesis protein QueE.
- ypdP. Element: TTTTGGCGGTTTCTA... at -51 (score 25.9). Genes: ypdP (SE1126): Substrate-specific component YpdP (COG1738) of predicted queuosine-regulated ECF transporter.

Regulon: PreQ1 regulon
Biological process: Queuosine biosynthesis
Effector: Pre-queuosine1
Regulator family: RF00522
Regulog: PreQ1 - Staphylococcaceae
